Organism: Burkholderia
Source: RegPrecise 3
Regulator type: Transcription factor
Regulation mode: repressor
Genomes: Burkholderia mallei ATCC 23344 (9 genes); Burkholderia xenovorans LB400 (13 genes); Burkholderia pseudomallei K96243 (13 genes); Burkholderia phymatum STM815 (13 genes)
Most common sites: TCTAAACGTCTAGACGTCTATA, TATAGACGTCTAGACGTTTAGA, GAAAAACATCTAGACGTATATA, TCTAGACGTATATACGGATTCA, CCTAAACGTCTAGACGTTTAGA, TCTAAACGTCTAGACGTTTAGG

Regulated gene orthologs, most conserved first:
- phnF (Transcriptional regulator for phosphonate utilization, GntR family): 4 of 4 genomes (BMA2399, Bxe_B2178, BPSL2858, Bphy_3772)
- rcsF (Protein RcsF involved in phosphonates utilization): 4 of 4 genomes (BMA2398, Bxe_B2177, BPSL2859, Bphy_3771)
- phnN (Ribose 1,5-bisphosphokinase activity (phosphoribosyl diphosphate forming)): 4 of 4 genomes (BMA2397, Bxe_B2176, BPSL2860, Bphy_3770)
- phnG (Methylphosphonate degradation complex, carbon-phosphorus lyase subunit PhnG): 4 of 4 genomes (BMA2400, Bxe_B2179, BPSL2857, Bphy_3773)
- phnH (Methylphosphonate degradation complex, carbon-phosphorus lyase subunit PhnH): 4 of 4 genomes (BMA2401, Bxe_B2180, BPSL2856, Bphy_3774)
- phnI (Methylphosphonate degradation complex, carbon-phosphorus lyase subunit PhnI): 4 of 4 genomes (BMA2402, Bxe_B2181, BPSL2855, Bphy_3775)
- phnJ (Methylphosphonate degradation complex, carbon-phosphorus lyase subunit PhnJ): 4 of 4 genomes (BMA2403, Bxe_B2182, BPSL2854, Bphy_3776)
- phnK (Methylphosphonate degradation complex, carbon-phosphorus lyase subunit PhnK): 4 of 4 genomes (BMA2404, Bxe_B2183, BPSL2853, Bphy_3777)
- phnC (Phosphonate ABC transporter ATP-binding protein (TC 3.A.1.9.1)): 4 of 4 genomes (BMA2407, Bxe_B0839, BPSL2850, Bphy_4623)
- phnL (Methylphosphonate degradation complex, carbon-phosphorus lyase subunit PhnL): 3 of 4 genomes (Bxe_B2184, BPSL2852, Bphy_3778)
- phnM (Alpha-D-ribose-1-methylphosphonate-5-triphosphate hydrolase): 3 of 4 genomes (Bxe_B2185, BPSL2851, Bphy_3779)
- phnD (Phosphonate ABC transporter phosphate-binding periplasmic component (TC 3.A.1.9.1)): 3 of 4 genomes (Bxe_B0838, BPSL2849, Bphy_4622)
- phnE (Phosphonate ABC transporter permease protein phnE (TC 3.A.1.9.1)): 3 of 4 genomes (Bxe_B0837, BPSL2848, Bphy_4621)

Regulog: PhnF - Burkholderia
Biological process: Phosphonate utilization
Regulator family: GntR/Others
